mmu-miR-291a-3p
Mus musculus, DIANA-TarBase

Targets supported by HITS-CLIP (8):
- Cad (carbamoyl-phosphate synthetase 2, aspartate transcarbamylase, and dihydroorotase)
- Cltc (clathrin heavy chain)
- Kat6a (K(lysine) acetyltransferase 6A)
- Naa50 (N(alpha)-acetyltransferase 50, NatE catalytic subunit)
- Nfyb (nuclear transcription factor-Y beta)
- Prkaa1 (protein kinase, AMP-activated, alpha 1 catalytic subunit)
- Rragd (Ras-related GTP binding D)
- Txnip (thioredoxin interacting protein)
